Pathway: dTTP biosynthesis
Organism: Shewanella sediminis (strain HAW-EB3)

Class: Pyrimidine metabolism

Member: Thymidylate synthase, gene thyA (Ssed_1135), UniProt A8FSC3, EC 2.1.1.45
  dUMP + (6R)-5,10-methylene-5,6,7,8-tetrahydrofolate = 7,8-dihydrofolate + dTMP [RHEA:12104]
  Location: Cytoplasm
  Function: Catalyzes the reductive methylation of 2'-deoxyuridine-5'-monophosphate (dUMP) to 2'-deoxythymidine-5'-monophosphate (dTMP) while utilizing 5,10-methylenetetrahydrofolate (mTHF) as the methyl donor and reductant in the reaction, yielding dihydrofolate (DHF) as a by-product. This enzymatic reaction provides an intracellular de novo source of dTMP, an essential precursor for DNA biosynthesis.
  Evidence for the pathway: by sequence model
